MNXR203327: 4-hydroxy-3-polyprenylbenzoate 5-hydroxylase

Reaction: 3,4-dihydroxy-5-(all-trans-nonaprenyl)benzoate (MNXM10069) + 2 oxidized [2Fe-2S]-[ferredoxin] (MNXM1089881) + H2O (WATER) = 2 reduced [2Fe-2S]-[ferredoxin] (MNXM1089882) + 4-hydroxy-3-(all-trans-nonaprenyl)benzoate (MNXM733462) + O2 (MNXM735438)
Not balanced or not checked.
Compounds:
- 3,4-dihydroxy-5-(all-trans-nonaprenyl)benzoate (MNXM10069; chebi:62789), C52H77O4, charge -1, SMILES CC(C)=CCC/C(C)=C/CC/C(C)=C/CC/C(C)=C/CC/C(C)=C/CC/C(C)=C/CC/C(C)=C/CC/C(C)=C/CC/C(C)=C/CC1=CC(C(=O)[O-])=CC(O)=C1O
- oxidized [2Fe-2S]-[ferredoxin] (MNXM1089881; rheaG:10000)
- H2O (WATER; mnx:WATER), H2O, charge 0, SMILES [H]O[H]
- reduced [2Fe-2S]-[ferredoxin] (MNXM1089882; rheaG:10001)
- 4-hydroxy-3-(all-trans-nonaprenyl)benzoate (MNXM733462; chebi:84502), C52H77O3, charge -1, SMILES CC(C)=CCC/C(C)=C/CC/C(C)=C/CC/C(C)=C/CC/C(C)=C/CC/C(C)=C/CC/C(C)=C/CC/C(C)=C/CC/C(C)=C/CC1=CC(C(=O)[O-])=CC=C1O
- O2 (MNXM735438; chebi:15379), O2, charge 0, SMILES O=O
EC numbers: 1.14.15.45 (4-hydroxy-3-polyprenylbenzoate 5-hydroxylase)

The same reaction in each source database:
- Rhea 81255: 4-hydroxy-3-(all-trans-nonaprenyl)benzoate + 2 reduced [2Fe-2S]-[ferredoxin] + O2 + 2 H(+) = 3,4-dihydroxy-5-(all-trans-nonaprenyl)benzoate + 2 oxidized [2Fe-2S]-[ferredoxin] + H2O
